Left side:
- L-2-amino-4-chloropent-4-enoate [L-2-amino-4-chloropent-4-enoic acid zwitterion]: CHEBI:57555; formula C5H8ClNO2, charge 0; SMILES C=C(Cl)C[C@H]([NH3+])C(=O)[O-]
Right side:
- L-propargylglycine [L-propargylglycine zwitterion]: CHEBI:143285; formula C5H7NO2, charge 0; SMILES C#CC[C@H]([NH3+])C(=O)[O-]
- chloride: CHEBI:17996; formula Cl, charge -1; SMILES [Cl-]
- H(+) [hydron]: CHEBI:15378; formula H, charge 1; SMILES [H+]
Reaction SMILES (left to right): C=C(Cl)C[C@H]([NH3+])C(=O)[O-]>>C#CC[C@H]([NH3+])C(=O)[O-].[Cl-].[H+]
Status: approved, chemically balanced.

Enzymes curated in Swiss-Prot (1 proteins, 1 organisms):
- Streptantibioticus cattleyicolor (strain ATCC 35852 / DSM 46488 / JCM 4925 / NBRC 14057 / NRRL 8057) (Streptomyces cattleya): besB, L-2-amino-4-chloropent-4-enoate dechlorinase/desaturase (G8XHD7; physiological direction left-to-right; experimental; PMID:30867596)

Literature: PMID:30867596

These participants make up RHEA:59892: L-2-amino-4-chloropent-4-enoate = L-propargylglycine + chloride + H(+)
Gene Ontology function: GO:0062144 L-propargylglycine synthase activity
Cross-references: KEGG R12409
